Reaction: Alcohol + 3'-Phosphoadenylyl sulfate + 3beta-Hydroxyandrost-5-en-17-one <-> Adenosine 3',5'-bisphosphate + 3beta-Hydroxyandrost-5-en-17-one 3-sulfate (SABIO-RK)